4-amino-4-deoxy-beta-L-arabinose-lipid A biosynthesis in Escherichia coli O157:H7 (strain EC4115 / EHEC)

Class: Lipopolysaccharide metabolism

Member: Undecaprenyl phosphate-alpha-4-amino-4-deoxy-L-arabinose arabinosyl transferase, gene arnT (ECH74115_3398), UniProt B5YXQ0, EC 2.4.2.43
  4-amino-4-deoxy-alpha-L-arabinopyranosyl di-trans,octa-cis-undecaprenyl phosphate + lipid IVA = lipid IIA + di-trans,octa-cis-undecaprenyl phosphate.
  Location: Cell inner membrane; Multi-pass membrane protein
  Function: Catalyzes the transfer of the L-Ara4N moiety of the glycolipid undecaprenyl phosphate-alpha-L-Ara4N to lipid A. The modified arabinose is attached to lipid A and is required for resistance to polymyxin and cationic antimicrobial peptides.
  Evidence for the pathway: by sequence model
